MNXR150001: reaction in the MetaNetX namespace

Reaction: Thermozeaxanthin = Thermocryptoxanthin
Not balanced or not checked.
Compounds:
- Thermozeaxanthin (MNXM1371955; keggC:C15983), C54H80O8, charge 0, SMILES CC1=C(/C=C/C(C)=C/C=C/C(C)=C/C=C/C=C(C)/C=C/C=C(C)/C=C/C2=C(C)C[C@@H](OC3O[C@H](COC(=O)CCCCC(C)C)[C@@H](O)[C@H](O)[C@H]3O)CC2(C)C)C(C)(C)C[C@H](O)C1
- Thermocryptoxanthin (MNXM740220; chebi:80226), C54H80O7, charge 0, SMILES CC1=C(/C=C/C(C)=C/C=C/C(C)=C/C=C/C=C(C)/C=C/C=C(C)/C=C/C2=C(C)C[C@@H](OC3O[C@H](COC(=O)CCCCC(C)C)[C@@H](O)[C@H](O)[C@H]3O)CC2(C)C)C(C)(C)CCC1

The same reaction in each source database:
- KEGG R07579: Thermocryptoxanthin <=> Thermozeaxanthin
